Phenyl 5-phospho-alpha-D-ribofuranoside (cpd31302) in ModelSEED biochemistry

formula C11H13O8P, charge -2, mass 306.0505; SMILES O=P([O-])([O-])OC[C@H]1O[C@H](Oc2ccccc2)[C@H](O)[C@@H]1O; InChIKey BOXHYNMLHLGCCA-DBIOUOCHSA-L

Synonyms: alpha-phenolyl-ribotide; alpha-phenyl-ribotide; alpha-phenyl-ribotide phosphate; phenyl 5-O-phosphonato-alpha-D-ribofuranoside; phenyl ribotide phosphate

KEGG C20726; MetaCyc CPD-15539; ChEBI 75992

Formed in:
- Phenol + Nicotinate ribonucleotide => H+ + Niacin + Phenyl 5-phospho-alpha-D-ribofuranoside (rxn40358, EC 2.4.2.55)
Consumed in:
- Adenosylcobinamide-GDP + Phenyl 5-phospho-alpha-D-ribofuranoside <=> H+ + GMP + phenyl cobamide 5'-phosphate (rxn48351)